EC 2.7.1.63: polyphosphate-glucose phosphotransferase (BRENDA) (part 2 of 2)
Reaction: (Phosphate)n + D-glucose = (Phosphate)n-1 + D-glucose 6-phosphate

Liao, H.; Myung, S.; Zhang, Y.H. One-step purification and immobilization of thermophilic polyphosphate glucokinase from Thermobifida fusca YX: glucose-6-phosphate generation without ATP (2012), Appl. Microbiol. Biotechnol., 93, 1109-1117.
Organisms: Thermobifida fusca
Protein: orf Tfu_1811
Natural substrates and products: (phosphate)n + D-glucose -> (phosphate)n-1 + D-glucose 6-phosphate
Metals and ions: Mg2+ (absolutely required as activator, best at 4 mM)
KM: 0.45 mM for D-glucose (recombinant free cellulose-binding module fusion enzyme, pH 7.5, 50°C); 0.52 mM for D-glucose (recombinant immobilized cellulose-binding module fusion enzyme, pH 7.5, 30°C); 0.77 mM for D-glucose (recombinant free cellulose-binding module fusion enzyme, pH 7.5, 30°C); 0.8 mM for D-glucose (recombinant immobilized cellulose-binding module fusion enzyme, pH 7.5, 50°C); 0.85 mM for D-glucose (recombinant free cellulose-binding module fusion enzyme, pH 9.0, 50°C); 0.94 mM for D-glucose (recombinant immobilized cellulose-binding module fusion enzyme, pH 9.0, 50°C)
kcat: 33.6 s-1 for D-glucose (recombinant immobilized cellulose-binding module fusion enzyme, pH 7.5, 30°C); 39.7 s-1 for D-glucose (recombinant free cellulose-binding module fusion enzyme, pH 7.5, 50°C); 92.6 s-1 for D-glucose (recombinant immobilized cellulose-binding module fusion enzyme, pH 7.5, 50°C); 96.9 s-1 for D-glucose (recombinant free cellulose-binding module fusion enzyme, pH 7.5, 30°C); 129 s-1 for D-glucose (recombinant free cellulose-binding module fusion enzyme, pH 9.0, 50°C); 136 s-1 for D-glucose (recombinant immobilized cellulose-binding module fusion enzyme, pH 9.0, 50°C)
kcat/KM: 64.4 mM-1 s-1 for D-glucose (recombinant immobilized cellulose-binding module fusion enzyme, pH 7.5, 30°C); 88.5 mM-1 s-1 for D-glucose (recombinant free cellulose-binding module fusion enzyme, pH 7.5, 30°C); 116 mM-1 s-1 for D-glucose (recombinant immobilized cellulose-binding module fusion enzyme, pH 7.5, 50°C); 126 mM-1 s-1 for D-glucose (recombinant free cellulose-binding module fusion enzyme, pH 7.5, 50°C); 145 mM-1 s-1 for D-glucose (recombinant immobilized cellulose-binding module fusion enzyme, pH 9.0, 50°C); 151 mM-1 s-1 for D-glucose (recombinant free cellulose-binding module fusion enzyme, pH 9.0, 50°C)
Specific activity: 64.6 µmol/min/mg (purified recombinant free cellulose-binding module fusion enzyme, pH 7.5, 50°C)
Variants: immobilization of the recombinant cellulose-binding module fusion enzyme, which shows about 7.7fold increased catalytic turnover compared to the free enzyme
pH optimum: 9
pH range: 5-11 (activity range, profile, overview. 40% of maximal activity at pH 7.5, 50°C, 31% at pH 9.0, 50°C, recombinant enzyme fused with a family 3 cellulose-binding module)
Temperature optimum: 55 °C
Temperature range: 20-80 °C (activity range, profile, overview. 40% of maximal activity at 50°C, maximal activity at 55°C, at pH 7.5, recombinant enzyme fused with a family 3 cellulose-binding module)
Cloning: orf Tfu_1811 overexpressed as protein fused with a family 3 cellulose-binding module in Escherichia coli strain BL21 (DE3)
Purification: recombinant enzyme fused with a family 3 cellulose-binding module 3.2fold from Escherichia coli strain BL21(DE3) in a one-step purification and immobilization on regenerated amorphous cellulose
Names used: polyphosphate glucokinase; PPGK

Romero-Rodríguez, A.; Ruiz-Villafan, B.; Rocha-Mendoza, D.; Manzo-Ruiz, M.; Sanchez, S. Biochemistry and regulatory functions of bacterial glucose kinases (2015), Arch. Biochem. Biophys., 577-578, 1-10.
Organisms: Microlunatus phosphovorus, Thermobifida fusca
Protein: ppgk (Q76LT2) [Microlunatus phosphovorus]; Q47NX5 [Thermobifida fusca]
Natural substrates and products: (phosphate)n + D-glucose -> (phosphate)n-1 + D-glucose 6-phosphate [Thermobifida fusca, Microlunatus phosphovorus]
Subunits: x * 32000, SDS-PAGE [Microlunatus phosphovorus]
Molecular weight: 32000 Da (x * 32000, SDS-PAGE) [Microlunatus phosphovorus]
pH optimum: 5.5 [Microlunatus phosphovorus]
Temperature optimum: 30 °C [Microlunatus phosphovorus]
Names used: polyP-Glk [Thermobifida fusca, Microlunatus phosphovorus]; polyphosphate glucokinase [Thermobifida fusca, Microlunatus phosphovorus]; polyphosphate-dependent glucokinase [Thermobifida fusca, Microlunatus phosphovorus]

Koide, M.; Miyanaga, A.; Kudo, F.; Eguchi, T. Characterization of polyphosphate glucokinase SCO5059 from Streptomyces coelicolor A3(2) (2013), Biosci. Biotechnol. Biochem., 77, 2322-2324.
Organisms: Streptomyces coelicolor, Streptomyces coelicolor A3(2), Streptomyces coelicolor ATCC BAA-471
Protein: ppgK (Q9ADE8) [Streptomyces coelicolor, Streptomyces coelicolor A3(2), Streptomyces coelicolor ATCC BAA-471]
Natural substrates and products: (phosphate)n + D-glucose -> (phosphate)n-1 + D-glucose 6-phosphate [Streptomyces coelicolor, Streptomyces coelicolor A3(2), Streptomyces coelicolor ATCC BAA-471]
Substrates and products: (phosphate)6 + D-glucose -> (phosphate)5 + D-glucose 6-phosphate [Streptomyces coelicolor, Streptomyces coelicolor A3(2), Streptomyces coelicolor ATCC BAA-471]; ATP + D-glucose -> ADP + D-glucose 6-phosphate (product: allosteric behavior in presence of ATP, no activity below 1.5 mM ATP) [Streptomyces coelicolor, Streptomyces coelicolor A3(2), Streptomyces coelicolor ATCC BAA-471]
KM: 0.004 mM for (phosphate)6 (pH 7.7, 28°C) [Streptomyces coelicolor]; 0.004 mM for (Phosphate)n (at pH 7.7 and 28°C) [Streptomyces coelicolor]; 0.012 mM for D-glucose (pH 7.7, 28°C) [Streptomyces coelicolor]; 0.012 mM for D-glucose (at pH 7.7 and 28°C) [Streptomyces coelicolor]
kcat: 0.25 s-1 for D-glucose (pH 7.7, 28°C) [Streptomyces coelicolor]; 0.3 s-1 for D-glucose (at pH 7.7 and 28°C) [Streptomyces coelicolor]; 0.3 s-1 for (Phosphate)n (at pH 7.7 and 28°C) [Streptomyces coelicolor]; 0.31 s-1 for (phosphate)6 (pH 7.7, 28°C) [Streptomyces coelicolor]
Subunits: oligomer (x * 28000, calculated, His-tagged protein) [Streptomyces coelicolor]
Molecular weight: 28000 Da [Streptomyces coelicolor]; 200000 Da (gel filtration) [Streptomyces coelicolor]
pH optimum: 9.5-10 [Streptomyces coelicolor]
Temperature optimum: 28 °C [Streptomyces coelicolor]
Cloning: expressed in Escherichia coli BL21(DE3) cells [Streptomyces coelicolor]; expression in Escherichia coli [Streptomyces coelicolor]
Purification: Talon metal affinity column chromatography and PD-10 gel filtration [Streptomyces coelicolor]
Names used: polyphosphate glucokinase [Streptomyces coelicolor]; PP-Glk [Streptomyces coelicolor]; SCO5059 [Streptomyces coelicolor]

Klemke, F.; Beyer, G.; Sawade, L.; Saitov, A.; Korte, T.; Maldener, I.; Lockau, W.; Nuernberg, D.J.; Volkmer, T. All1371 is a polyphosphate-dependent glucokinase in Anabaena sp. PCC 7120 (2014), Microbiology, 160, 2807-2819.
Organisms: Anabaena sp., Anabaena sp. PCC 7120, Nostoc sp., Nostoc sp. PCC 7120
Protein: Q8YX46 [Anabaena sp., Anabaena sp. PCC 7120, Nostoc sp., Nostoc sp. PCC 7120]
Natural substrates and products: (phosphate)n + D-glucose -> (phosphate)n-1 + D-glucose 6-phosphate [Anabaena sp., Anabaena sp. PCC 7120]; (phosphate)n + mannose -> (phosphate)n-1 + mannose 6-phosphate [Anabaena sp., Anabaena sp. PCC 7120]; no activity with ATP, GTP, UTP, CTP, ADP, AMP, and diphosphate [Anabaena sp., Anabaena sp. PCC 7120]
Substrates and products: (phosphate)45 + D-glucose -> (phosphate)44 + D-glucose 6-phosphate [Nostoc sp., Nostoc sp. PCC 7120]; (phosphate)45 + D-mannose -> (phosphate)44 + D-mannose 6-phosphate [Nostoc sp., Nostoc sp. PCC 7120]; enzyme requires polyphosphate to confer its enzymic activity. The reaction follows a bi-bi ping-pong mechanism. No substrates: ATP, GTP, UTP, CTP, ADP, AMP, diphosphate [Nostoc sp., Nostoc sp. PCC 7120]
Metals and ions: enzyme is strictly dependent on the presence of divalent cations [Nostoc sp.]
KM: 0.00176 mM for (phosphate)45 (pH 7.5, 28°C) [Nostoc sp.]; 0.00176 mM for (Phosphate)n (at pH 7.5 and 28°C) [Anabaena sp.]; 0.118 mM for D-glucose (pH 7.5, 28°C) [Nostoc sp.]; 0.118 mM for D-glucose (at pH 7.5 and 28°C) [Anabaena sp.]; 24.3 mM for D-mannose (K0.5 value, pH 7.5, 28°C) [Nostoc sp.]
kcat: 0.21 s-1 for D-mannose (pH 7.5, 28°C) [Nostoc sp.]; 0.21 s-1 for mannose (at pH 7.5 and 28°C) [Anabaena sp.]; 48.2 s-1 for (phosphate)45 (pH 7.5, 28°C) [Nostoc sp.]; 48.2 s-1 for D-glucose (at pH 7.5 and 28°C) [Anabaena sp.]; 48.2 s-1 for (Phosphate)n (at pH 7.5 and 28°C) [Anabaena sp.]
Function: physiological function (a mutant strain lacking enzymatic activity is impaired under nitrogen-fixing conditions) [Nostoc sp.]
Subunits: x * 26000, SDS-PAGE [Anabaena sp.]; x * 26600, calculated from amino acid sequence [Anabaena sp.]; dimer (or monomer, 2 * 26000, SDS-PAGE, 2 * 26600, calculated) [Nostoc sp.]; monomer (or dimer, 1 * 26000, SDS-PAGE, 1 * 26600, calculated) [Nostoc sp.]
Molecular weight: 26000 Da [Nostoc sp.]; 26000 Da (x * 26000, SDS-PAGE) [Anabaena sp.]; 26600 Da [Nostoc sp., Anabaena sp.]; 39000 Da (gel filtration) [Nostoc sp.]
Cloning: expressed in Escherichia coli BL21(DE3) cells [Anabaena sp.]; expression in Escherichia coli [Nostoc sp.]
Purification: glutathione Sepharose column chromatography, and gel filtration [Anabaena sp.]
Names used: All1371 [Anabaena sp., Nostoc sp.]; polyphosphate glucokinase [Anabaena sp.]; polyphosphate-dependent glucokinase [Anabaena sp.]; PPGK [Anabaena sp.]

Lu, Y.; Wang, L.; Teng, F.; Zhang, J.; Hu, M.; Tao, Y. Production of myo-inositol from glucose by a novel trienzymatic cascade of polyphosphate glucokinase, inositol 1-phosphate synthase and inositol monophosphatase (2018), Enzyme Microb. Technol., 112, 1-5 .
Organisms: Arthrobacter sp., Arthrobacter sp. OY3WO11
Protein: A0A176UHL5 [Arthrobacter sp., Arthrobacter sp. OY3WO11]
Application: synthesis (production of myo-inositol from glucose by a novel trienzymatic cascade of polyphosphate glucokinase, inositol 1-phosphate synthase and inositol monophosphatase. myo-Inositol (inositol) is important in the cosmetics, pharmaceutical and functional food industries. The conversion ratio from glucose to inositol reaches 90%, which is promising for the enzymatic synthesis of inositol without ATP supplementation) [Arthrobacter sp.]
Names used: polyphosphate glucokinase [Arthrobacter sp.]; PPGK [Arthrobacter sp.]

Zhou, W.; Huang, R.; Zhu, Z.; Zhang, Y.P.J. Coevolution of both Thermostability and activity of polyphosphate glucokinase from Thermobifida fusca YX (2018), Appl. Environ. Microbiol., 84, e01224-18 .
Organisms: Thermobifida fusca
Protein: Q47NX5
Natural substrates and products: (phosphate)n + D-glucose -> (phosphate)n-1 + D-glucose 6-phosphate
Specific activity: 285.3 µmol/min/mg (pH 7.5, 50°C)
Function: evolution (coevolution of both the thermostability and catalytic activity of the enzyme by directed evolution)
Variants: A231T (2.8fold increase in t1/2 at 55°C); F30L/R34P/T72A/V88M/A231T (7200fold increase in t1/2 at 55°C); F30L/T72A/A231T (185fold increase in t1/2 at 55°C); F30LT72A/V88M/A231T (1570fold increase in t1/2 at 55°C)
Temperature optimum: 50 °C (wild-type enzyme and mutant enzyme A231T); 55 °C (mutant enzyme F30L/T72A/A231T); 60 °C (mutant enzyme F30L/T72A/V88M/A231T); 65 °C (mutant enzyme F30L/R34P/T72A/V88M/A231T)
Thermal stability: 55 °C (t1/2: 1.4 min (wild-type enzyme), t1/2: 3.2 min (mutant enzyme A231T), t1/2: 240 min (mutant enzyme F30L/T72A/A231T), t1/2: 2200 min (mutant enzyme F30L/T72A/V88M/A231T), t1/2: 10080 min (mutant enzyme F30L/R34P/T72A/V88M/A231T)); 55.9 °C (Tm-value, wild-type enzyme); 59.1 °C (Tm-value, mutant enzyme A231T); 65.2 °C (Tm-value, mutant enzyme F30L/T72A/A231T); 70.6 °C (Tm-value, mutant enzyme F30L/T72A/V88M/A231T); 75.7 °C (Tm-value, mutant enzyme F30L/R34P/T72A/V88M/A231T)
Cloning: expression in Escherichia coli BL21(DE3)
Application: synthesis (great potentials of directed evolution in obtaining high-performance BioBricks suitable for the in vitro synthetic biology platform)
Names used: PPGK

Reshetnikov, A.; Solntseva, N.; Rozova, O.; Mustakhimov, I.; Trotsenko, Y.; Khmelenina, V. ATP-and polyphosphate-dependent glucokinases from aerobic methanotrophs (2019), Microorganisms, 7, 52 .
Organisms: Methylomonas methanica, Methylomonas methanica 12
Protein: A0A3G4RHV5 [Methylomonas methanica, Methylomonas methanica 12]
Natural substrates and products: (phosphate)n + D-glucose -> (phosphate)n-1 + D-glucose 6-phosphate [Methylomonas methanica, Methylomonas methanica 12]
Substrates and products: (phosphate)45 + D-glucose -> (phosphate)44 + D-glucose 6-phosphate [Methylomonas methanica, Methylomonas methanica 12]
Activators (+): Adenosine triphosphate (5 mM, 1.55fold activation) [Methylomonas methanica]; glyceraldehyde-3-phosphate (slight activation) [Methylomonas methanica]; phosphoenolpyruvate (5 mM, 1.11fold activation) [Methylomonas methanica]; ribose-5-phosphate (5 mM, 1.18fold activation) [Methylomonas methanica]
Inhibitors (-): ADP (0.5 M, 7% loss of activity) [Methylomonas methanica]; AMP (0.5 M, 16% loss of activity) [Methylomonas methanica]
KM: 0.021 mM for (phosphate)45 (28°C, pH 8.5) [Methylomonas methanica]; 0.45 mM for D-glucose (28°C, pH 8.5) [Methylomonas methanica]
kcat: 0.0066 s-1 for D-glucose (28°C, pH 8.5) [Methylomonas methanica]; 0.0068 s-1 for (phosphate)45 (28°C, pH 8.5) [Methylomonas methanica]
kcat/KM: 0.0145 mM-1 s-1 for D-glucose (28°C, pH 8.5) [Methylomonas methanica]; 0.33 mM-1 s-1 for (phosphate)45 (28°C, pH 8.5) [Methylomonas methanica]
Subunits: x * 30000, SDS-PAGE, monomer oder dimer, dimerization in in presence of polyP [Methylomonas methanica]
Molecular weight: 6000 Da (gel filtration, dimerization in presence of polyP) [Methylomonas methanica]; 30000 Da (SDS-PAGE) [Methylomonas methanica]; 30000 Da (gel filtration in absence of polyP) [Methylomonas methanica]
pH optimum: 8.5 [Methylomonas methanica]
pH range: 5.5-10.5 (active at a pH range of 5.5-10.5) [Methylomonas methanica]
Temperature optimum: 65 °C [Methylomonas methanica]
Thermal stability: 28 °C (2 h, 30% loss of activity) [Methylomonas methanica]; 35 °C (2 h, 64% loss of activity) [Methylomonas methanica]; 40 °C (2 h, 95% loss of activity) [Methylomonas methanica]; 55 °C (30 min, complete inactivation) [Methylomonas methanica]; 60-65 °C (5 min, complete inactivation) [Methylomonas methanica]
Cloning: heterologous expression in Esherichia coli [Methylomonas methanica]
Names used: PolyP-dependent glucokinase [Methylomonas methanica]; polyP-Glk [Methylomonas methanica]; polyphosphate-dependent glucokinase [Methylomonas methanica]; PPGK [Methylomonas methanica]